Reaction: S-adenosyl-L-homocysteine (MNXM1102167) + an N2-methylguanine26/guanine27 in tRNA (MNXM13180) + H(+) (MNXM1) = a guanine26/guanine27 in tRNA (MNXM11734) + S-adenosyl-L-methionine (MNXM1363767)
Mass and charge balanced.
Compounds:
- S-adenosyl-L-homocysteine (MNXM1102167; chebi:57856), C14H20N6O5S, charge 0, SMILES NC1=NC=NC2=C1N=CN2[C@@H]1O[C@H](CSCC[C@H]([NH3+])C(=O)[O-])[C@@H](O)[C@H]1O
- an N2-methylguanine26/guanine27 in tRNA (MNXM13180; metacycM:tRNA-Containing-N2-Methylgua-26-Gua27), C21H24N10O18P3*2, charge -3, SMILES [*]OP(=O)([O-])OC[C@H]1O[C@@H](N2C=NC3=C2N=C(NC)NC3=O)[C@H](O)[C@@H]1OP(=O)([O-])OC[C@H]1O[C@@H](N2C=NC3=C2N=C(N)NC3=O)[C@H](O)[C@@H]1OP(=O)([O-])O[*]
- H(+) (MNXM1; mnx:PROTON), H, charge 1, SMILES [H+]
- a guanine26/guanine27 in tRNA (MNXM11734; metacycM:Guanine26-Guanine27-in-tRNAs), C20H22N10O18P3*2, charge -3, SMILES [*]OP(=O)([O-])OC[C@H]1O[C@@H](N2C=NC3=C2N=C(N)NC3=O)[C@H](O)[C@@H]1OP(=O)([O-])OC[C@H]1O[C@@H](N2C=NC3=C2N=C(N)NC3=O)[C@H](O)[C@@H]1OP(=O)([O-])O[*]
- S-adenosyl-L-methionine (MNXM1363767; chebi:59789), C15H23N6O5S, charge 1, SMILES C[S+](CC[C@H]([NH3+])C(=O)[O-])C[C@H]1O[C@@H](N2C=NC3=C2N=CN=C3N)[C@H](O)[C@@H]1O

The same reaction in each source database:
- MetaCyc: S-adenosyl-L-methionine + a guanine26/guanine27 in tRNA => an N2-methylguanine26/guanine27 in tRNA + S-adenosyl-L-homocysteine + H+
- ModelSEED: S-Adenosyl-L-methionine + Guanine26-Guanine27-in-tRNAs = S-Adenosyl-homocysteine + H+ + tRNA-Containing-N2-Methylgua-26-Gua27

Names: Trm1 (ambiguous); RXN-12378.c; S-adenosyl-L-methionine:tRNA (guanine26-N2/guanine27-N2)-dimethyltransferase; Trm1[tRNA (m2(2)G26) methyltransferase]; tRNA (N2,N2-guanine)-dimethyltransferase; tRNA (guanine26-N2/guanine27-N2)-dimethyltransferase; tRNA (m2(2G26) methyltransferase; tRNA (guanine(26)-N(2)/guanine(27)-N(2))-dimethyltransferase
EC numbers: 2.1.1.215 (tRNA (guanine(26)-N(2)/guanine(27)-N(2))-dimethyltransferase)
Source identifiers: MetaCyc RXN-12378, ModelSEED rxn22836
MetaNetX MNXR117512
